# ModE regulon

Organism: Rhizobium leguminosarum bv. viciae 3841
Source: RegPrecise 3
Regulator type: Transcription factor
Regulation mode: repressor (activator)
Size: 3 genes in 1 operons
Method: comparative genomics reconstruction; positions are relative to the first gene's start codon

Regulated operons:
Operon modA-modB-modC
  Sites: GTTATATTTTCTTGGATATATC at -84 (score 6); GTTATATTCGTCGCAATATTTC at -41 (score 5.5)
  modA (RL4685): Molybdate ABC transporter, substrate-binding protein
  modB (RL4686): Molybdate ABC transporter, permease protein
  modC (RL4687): Molybdate ABC transporter, ATP-binding protein

Biological process: Molybdenum homeostasis
Effector: Molybdate
Regulator family: ModE
Regulator locus tag: RL4688
Regulog: ModE - Rhizobiales
